MNXR136495: rbs_389

Reaction: Lev-EIIA + Lev-EIIBCD-phosphate = Lev-EIIA-phosphate + Lev-EIIBCD
Not balanced or not checked.
Compounds:
- Lev-EIIA (MNXM12098; seedM:cpd16185)
- Lev-EIIBCD-phosphate (MNXM8838; seedM:cpd16172)
- Lev-EIIA-phosphate (MNXM12099; seedM:cpd16186)
- Lev-EIIBCD (MNXM8837; seedM:cpd16173)

The same reaction in each source database:
- ModelSEED rxn11121 (rbs_389): Lev-EIIBCD + Lev-EIIA-phosphate = Lev-EIIBCD-phosphate + Lev-EIIA
